MNXR172066: aldehyde oxidase

Reaction: 2 Reduced 2,6-Dichlorophenolindophenol (MNXM3706) + phthalazin-1(2H)-one (MNXM75225) = 2 2,6-dichloroindophenol (MNXM4271) + phthalazine (MNXM75226) + H2O (WATER)
Not balanced or not checked.
Compounds:
- Reduced 2,6-Dichlorophenolindophenol (MNXM3706; chebi:179421), C12H9Cl2NO2, charge 0, SMILES OC1=CC=C(NC2=CC(Cl)=C(O)C(Cl)=C2)C=C1
- phthalazin-1(2H)-one (MNXM75225; chebi:34023), C8H6N2O, charge 0, SMILES O=C1NN=CC2=CC=CC=C12
- 2,6-dichloroindophenol (MNXM4271; chebi:945), C12H7Cl2NO2, charge 0, SMILES O=C1C(Cl)=CC(=NC2=CC=C(O)C=C2)C=C1Cl
- phthalazine (MNXM75226; chebi:36597), C8H6N2, charge 0, SMILES C1=CC2=CN=NC=C2C=C1
- H2O (WATER; mnx:WATER), H2O, charge 0, SMILES [H]O[H]
EC numbers: 1.2.3.1 (aldehyde oxidase)

The same reaction in each source database:
- SABIO-RK 14166: H2O + 2 2,6-Dichloroindophenol + Phthalazine = 2 Reduced 2,6-dichlorophenolindophenol + 1(2H)-Phthalazinone
